Glycogen biosynthesis in Parafrankia sp. (strain EAN1pec)

Class: Glycan biosynthesis

Member: Glucose-1-phosphate adenylyltransferase, gene glgC (Franean1_2092), UniProt A8KYU3, EC 2.7.7.27
  alpha-D-glucose 1-phosphate + ATP + H(+) = ADP-alpha-D-glucose + diphosphate [RHEA:12120]
  Function: Involved in the biosynthesis of ADP-glucose, a building block required for the elongation reactions to produce glycogen. Catalyzes the reaction between ATP and alpha-D-glucose 1-phosphate (G1P) to produce pyrophosphate and ADP-Glc.
  Evidence for the pathway: by sequence model
